A proposed model for HA-CD44-mediated PKCE activation and Nanog signaling in the regulation of miRNA-21 production, oncogenesis, and chemoresistance in breast tumor cells
Hyaluronan-CD44 Interaction with Protein Kinase Cϵ Promotes Oncogenic Signaling by the Stem Cell Marker Nanog and the Production of MicroRNA-21, Leading to Down-regulation of the Tumor Suppressor Protein PDCD4, Anti-apoptosis, and Chemotherapy Resistance in Breast Tumor Cells. Lilly Y. W. Bourguignon, et al. J Biol Chem. 2009 Sep 25;284(39):26533-26546. PMC2785342, F8

A proposed model for HA-CD44-mediated PKCϵ activation and Nanog signaling in the regulation of miRNA-21 production, oncogenesis, and chemoresistance in breast tumor cells. The binding of HA to CD44 (step 1) promotes PKCϵ activity (step 2), which, in turn, causes phosphorylation of Nanog (step 3). Phosphorylated Nanog then translocates from the cytosol to the nucleus and interacts with the microprocessor complex containing the RNase III (DROSHA) and the RNA helicase (p68) (step 4), resulting in miR-21 production (step 5). The resultant miR-21 then functions to down-regulate the tumor suppressor protein (PDCD4) (step 6a; indicated by the arrow with solid lines) and promotes oncogenesis (step 7a; indicated by the arrow with solid lines), leading to IAP (survivin and XIAP)/MDR1 (P-gp) expression, breast tumor cell anti-apoptosis/survival, and chemoresistance (step 8a; indicated by the arrow with solid lines). In direct contrast, treatment of breast tumor cells with an anti-miR-21 inhibitor (indicated by the arrow with dashed lines) induces tumor suppressor protein (PDCD4) up-regulation and PDCD4-eIF4A complex formation, which then inhibits translational machinery (step 6b; indicated by the arrow with dashed lines). Subsequently, these changes result in the inhibition of IAP (survivin and XIAP) and MDR1 expression (step 7b; indicated by the arrow with dashed lines), stimulation of apoptosis/cell death, and enhancement of chemosensitivity (step 8b; indicated by the arrow with dashed lines) in breast tumor cells. This newly discovered PKCϵ-Nanog signaling pathway leading to miR-21 functioning should provide important drug targets for sensitizing tumor cell apoptosis and overcoming chemoresistance in HA-CD44-activated breast cancer cells.

Possible Homo sapiens genes, matched automatically to the figure's text: CD44, NANOG, DROSHA, PDCD4, XIAP
